Simplified scheme of the phenylpropanoid biosynthetic pathway
Inhibition of Fusarium oxysporum f. sp. nicotianae Growth by Phenylpropanoid Pathway Intermediates. Timothy E. Shull, et al. Plant Pathol J. 2020 Dec 1;36(6):637-642. PMC7721531, F1

Simplified scheme of the phenylpropanoid biosynthetic pathway. The phenylpropanoid biosynthetic pathway (PPP) channels carbon from L‑phenylalanine (Phe) to a large number of polyphenols. The general PPP beings with Phe which is converted to trans‑cinnamic acid (t‑CA) by the enzyme phenylalanine ammonia lyase. t‑CA is then reduced to para‑coumaric acid (p‑CA) which is activated to yield p‑coumaroyl‑CoA. p(ara)‑Coumaroyl‑CoA is the branch‑point metabolite of all flavonoid and non‑flavonoid polyphenols. The compounds tested in this study are highlighted in red.
